L-lysine biosynthesis via DAP pathway in Aliivibrio fischeri (strain MJ11) (Vibrio fischeri)

Class: Amino-acid biosynthesis

Sub-pathway: (S)-tetrahydrodipicolinate from L-aspartate
Step 3 of 4: 4-hydroxy-tetrahydrodipicolinate synthase, gene dapA (VFMJ11_2052), UniProt B5FGX4, EC 4.3.3.7
  L-aspartate 4-semialdehyde + pyruvate = (2S,4S)-4-hydroxy-2,3,4,5-tetrahydrodipicolinate + H2O + H(+) [RHEA:34171]
  Location: Cytoplasm
  Function: Catalyzes the condensation of (S)-aspartate-beta-semialdehyde [(S)-ASA] and pyruvate to 4-hydroxy-tetrahydrodipicolinate (HTPA).
  Evidence for the pathway: by sequence model
Step 4 of 4: 4-hydroxy-tetrahydrodipicolinate reductase, gene dapB (VFMJ11_0470), UniProt B5FA64, EC 1.17.1.8
  (S)-2,3,4,5-tetrahydrodipicolinate + NAD(+) + H2O = (2S,4S)-4-hydroxy-2,3,4,5-tetrahydrodipicolinate + NADH + H(+) [RHEA:35323]
  (S)-2,3,4,5-tetrahydrodipicolinate + NADP(+) + H2O = (2S,4S)-4-hydroxy-2,3,4,5-tetrahydrodipicolinate + NADPH + H(+) [RHEA:35331]
  Location: Cytoplasm
  Evidence for the pathway: by sequence model

Sub-pathway: LL-2,6-diaminopimelate from (S)-tetrahydrodipicolinate (succinylase route)
Step 3 of 3: Succinyl-diaminopimelate desuccinylase, gene dapE (VFMJ11_2048), UniProt B5FGX0, EC 3.5.1.18
  N-succinyl-(2S,6S)-2,6-diaminopimelate + H2O = (2S,6S)-2,6-diaminopimelate + succinate [RHEA:22608]
  Cofactors: Zn(2+), Co(2+)
  Evidence for the pathway: by sequence model
